Pathway figure: Molecular Approaches Reduce Saturates and Eliminate trans Fats in Food Oils
Paper: Molecular Approaches Reduce Saturates and Eliminate trans Fats in Food Oils. James G. Wallis, et al. Front Plant Sci. 2022;13:908608. PMC9205222, F2
Text mining of the figure suggests these Homo sapiens genes: FAS, ACY1, LPA

Caption: A simplified metabolic scheme for the synthesis of fatty acids and TAG in oilseeds. Following synthesis in the plastid, 16:0, 18:0, and 18:1 are exported to the cytoplasm and edoplasmic reticulum as acyl-CoAs. Saturated 16:0 and 18:0 are mainly incorporated through GPAT of the Kennedy pathway. Monounsaturated 18:1 may also enter the Kennedy pathway, but most is incorporated directly into PC by LPCAT. PUFA are synthesized from 18:1 on PC by the FAD2 desaturase, with some being further desaturated by FAD3 (red arrow). The three pathways that can mobilize PUFA from PC for TAG synthesis, shown in blue, are: (1) removal of PUFA from PC to the acyl-CoA pool by reverse LPCAT or combined PLA2 and LACS; (2) removal of the PC phosphocholine head group to produce PUFA-DAG by PDCT, reverse CPT, PLC, or PLD/PAP; (3) direct transfer to DAG by PDAT. Substrate abbreviations are as follows: DAG, diacylglycerol; G3P, glycerol-3-phosphate; LPA, lyso-phosphatidic acid; LPC, lyso-phosphatidylcholine; PA, phosphatidic acid; PC, phosphatidylcholine; TAG, triacylglycerol.
